Pathway: L-arabinan degradation
Organism: Bacteroides ovatus

Class: Glycan metabolism

Member: Intracellular exo-alpha-L-arabinofuranosidase, gene asdII, UniProt Q59219, EC 3.2.1.55
  Hydrolysis of terminal non-reducing alpha-L-arabinofuranoside residues in alpha-L-arabinosides.
  Location: Cytoplasm
